Pathway figure: The mechanism of IDO1 regulation on viral infectious diseases
Paper: Remarkable Role of Indoleamine 2,3-Dioxygenase and Tryptophan Metabolites in Infectious Diseases: Potential Role in Macrophage-Mediated Inflammatory Diseases. Yuki Murakami, et al. Mediators Inflamm. 2013;2013:391984. PMC3588179, F4
Automatic matches of the figure's words to Homo sapiens gene names (unchecked): PDC, IDO1, MTOR
Automatic matches of the figure's words to Mus musculus gene names (unchecked): Pdc, Ido1, Mtor

Caption: The mechanism of IDO1 regulation on viral infectious diseases. Innate defense occurs when pathogens contact or invade host cells and elicit the production of cytokines and chemokines, which in turn induce an influx of immune cells that affect pathogen clearance. Type I IFNs are critical mediators of innate immunity and limit disease caused by many viruses [, ]. The enhancement of TRP breakdown by IDO1 regulates the signal pathway for IFNs production, and TRP metabolites might contribute to the function of IFNs producing cells.
